MNXR188192: H4MPTGL gtp

Reaction: GDP + 5,6,7,8-tetrahydrosarcinapterin + phosphate = GTP + 5,6,7,8-tetrahydromethanopterin + L-glutamate
Not balanced or not checked.
Compounds:
- GDP (MNXM1103285; chebi:58189), C10H12N5O11P2, charge -3, SMILES NC1=NC2=C(N=CN2[C@@H]2O[C@H](COP(=O)([O-])OP(=O)([O-])[O-])[C@@H](O)[C@H]2O)C(=O)N1
- 5,6,7,8-tetrahydrosarcinapterin (MNXM1462; chebi:59924), C35H48N7O19P, charge -4, SMILES C[C@@H]1NC2=C(N[C@H]1[C@@H](C)NC1=CC=C(C[C@H](O)[C@H](O)[C@H](O)CO[C@H]3O[C@H](COP(=O)([O-])O[C@@H](CCC(=O)[O-])C(=O)N[C@@H](CCC(=O)[O-])C(=O)[O-])[C@@H](O)[C@H]3O)C=C1)C(=O)NC(N)=N2
- phosphate (MNXM9; chebi:43474), HO4P, charge -2, SMILES [H]OP(=O)([O-])[O-]
- GTP (MNXM1103553; chebi:37565), C10H12N5O14P3, charge -4, SMILES NC1=NC2=C(N=CN2[C@@H]2O[C@H](COP(=O)([O-])OP(=O)([O-])OP(=O)([O-])[O-])[C@@H](O)[C@H]2O)C(=O)N1
- 5,6,7,8-tetrahydromethanopterin (MNXM1103755; biggM:h4mpt)
- L-glutamate (MNXM741173; chebi:29985), C5H8NO4, charge -1, SMILES [NH3+][C@@H](CCC(=O)[O-])C(=O)[O-]

The same reaction in each source database:
- BiGG H4MPTGL_gtp (H4MPTGL gtp): GDP C10H12N5O11P2 + H+ + Phosphate + Tetrahydrosarcinapterin = L-Glutamate + GTP C10H12N5O14P3 + 5,6,7,8-tetrahydromethanopterin
